Pathway figure: Pathways controlling ceramide levels in the cardiovascular system
Paper: Ceramides and other sphingolipids as drivers of cardiovascular disease. Ran Hee Choi, et al. Nat Rev Cardiol. ;18(10):701-711. PMC8978615, F1
Text mining of the figure suggests these Mus musculus genes: Spt, Sms, Cers6

Caption: Schematic depiction of the major pathways controlling ceramide levels in the heart and vascular endothelium: de novo synthesis, hydrolysis of complex sphingolipids (for example, sphingomyelin hydrolysis) and the salvage pathway. 3KSR, 3-ketosphinganine reductase; CDase, ceramidase; CERS, ceramide synthase; DES1, dihydroceramide desaturase 1; SK, sphingosine kinase; SMase, sphingomyelinase; SMS, sphingomyelin synthase; SPT, serine palmitoyltransferase.
